Reaction class: C1a-C1a:C1z+*-*+C2c:*-*; C1x-C2b:*-*:C1x+C1z-C1b+C2c; C1y-C2c:*-*:C1a+C1x+C1z-C1a+C1b+C2b; C1y-C2c:C1z+*-*+C1a:C1x+C2y-C1b+C2b; C1z-C2b:C1a+C1y-*+*:C1b+C1y-C1b+C2c; C1z-C2c:C2y-*:C1a+C1a+C1x-C1a+C1a+C2b; C2x-C1b:*-*:C1x+C2y-C1b+C2b; C2y-C2b:C1z-*:C1y+C2x-C2c+C1b
KEGG reaction class RC02624 (atom-type changes at the reaction centre, the different atoms and the matched atoms)

## Substrate-product pairs
* Geranylgeranyl diphosphate / Tuberculosinyl diphosphate

## Reactions
* Geranylgeranyl diphosphate <=> Tuberculosinyl diphosphate (R09715)
